Relations of Homo sapiens NETO2 in Comparative Toxicogenomics Database, through Pathway Commons
This database curates links between chemicals and genes. Its gene-to-gene pairs are inferred by rule, often only because both genes are linked to the same chemical, so the cited papers may not show a direct effect.

NETO2 has its expression controlled by INS [PMID 28628672]; NOG [PMID 27188386].
NETO2 is affected by 17beta-estradiol [PMID 31614463]; 2-palmitoylglycerol [PMID 37199045]; 3-isobutyl-1-methyl-7H-xanthine [PMID 28628672]; 7,12-dimethyltetraphene [PMID 21527772]; Arsenic Trioxide [PMID 25258189]; CGP 52608 [PMID 28238834]; Lactic Acid [PMID 30851411]; N(alpha)-methyl-L-tryptophan [PMID 31054353]; N-nitrosodiethylamine [PMID 21527772]; actinomycin D [PMID 21527772]; aflatoxin B1 [PMID 27153756]; all-trans-retinoic acid [PMID 23724009, 33167477]; atrazine [PMID 22378314]; belinostat [PMID 26272509, 27188386]; benzo[a]pyrene [PMID 26238291, 27901495]; benzo[a]pyrene diol epoxide I [PMID 19150397, 20382639, 26238291]; bisphenol A [PMID 25047013, 28628672, 29097150, 31715268]; bortezomib [PMID 20977926]; carbamazepine [PMID 25979313]; cobalt dichloride [PMID 19320972]; cocaine [PMID 15009677]; coumestrol [PMID 19167446]; cyclophosphamide [PMID 21527772]; cyclosporin A [PMID 25562108]; dexamethasone [PMID 28628672].
NETO2 is affected by dioxygen [PMID 24236059]; dorsomorphin [PMID 27188386]; doxorubicin [PMID 29803840]; indometacin [PMID 28628672]; methyl methanesulfonate [PMID 21527772]; nickel atom [PMID 25583101]; ochratoxin A [PMID 29098329]; paracetamol [PMID 22230336, 33387578]; potassium chromate [PMID 22714537]; quercetin [PMID 21632981]; sunitinib [PMID 31533062]; temozolomide [PMID 31758290]; thapsigargin [PMID 22378314]; tunicamycin [PMID 22378314]; valproic acid [PMID 23179753, 23527032, 25979313, 27188386, 28001369, 29154799].
NETO2 is in a complex with RORA.